toxB protein, Clostridium difficile
Homo sapiens, Comparative Toxicogenomics Database, MeSH C031815

ToxB protein, Clostridium difficile results in decreased expression of protein:
- CCN1, CCN2, WWTR1, YAP1 (PMID 33251692)

Interactions in context:
- YAP1 protein inhibits the reaction [toxB protein, Clostridium difficile results in decreased expression of CCN1 mRNA] (PMID 33251692)
- YAP1 protein inhibits the reaction [toxB protein, Clostridium difficile results in decreased expression of CCN2 mRNA] (PMID 33251692)
- toxB protein, Clostridium difficile promotes the reaction [[IFNG protein co-treated with IL1B protein co-treated with TNF protein] results in increased expression of NOS2 mRNA] (PMID 12799187)
- toxB protein, Clostridium difficile inhibits the reaction [Lipopolysaccharides results in increased phosphorylation of RELA protein] (PMID 22226621)
- benzyloxycarbonylleucyl-leucyl-leucine aldehyde inhibits the reaction [toxB protein, Clostridium difficile results in decreased expression of WWTR1 protein] (PMID 33251692)
- tcdA protein, Clostridium difficile promotes the reaction [toxB protein, Clostridium difficile results in decreased expression of WWTR1 protein] (PMID 33251692)
- toxB protein, Clostridium difficile promotes the reaction [tcdA protein, Clostridium difficile results in decreased expression of WWTR1 protein] (PMID 33251692)
- benzyloxycarbonylleucyl-leucyl-leucine aldehyde inhibits the reaction [toxB protein, Clostridium difficile results in decreased expression of YAP1 protein] (PMID 33251692)
- tcdA protein, Clostridium difficile promotes the reaction [toxB protein, Clostridium difficile results in decreased expression of YAP1 protein] (PMID 33251692)
- toxB protein, Clostridium difficile promotes the reaction [tcdA protein, Clostridium difficile results in decreased expression of YAP1 protein] (PMID 33251692)

Effects on cell and tissue processes:
- toxB protein, Clostridium difficile results in decreased cellular metabolic process, in HCT116 Cells (PMID 33251692)
- toxB protein, Clostridium difficile results in decreased cellular metabolic process, in Colon, Cell Line, Tumor (PMID 33251692)
- YAP1 protein inhibits the reaction [toxB protein, Clostridium difficile results in decreased cellular metabolic process], in HCT116 Cells (PMID 33251692)
- YAP1 protein inhibits the reaction [toxB protein, Clostridium difficile results in decreased cellular metabolic process], in Colon, Cell Line, Tumor (PMID 33251692)
- [YAP1 protein affects cellular response to toxic substance] which affects the susceptibility to toxB protein, Clostridium difficile, in HCT116 Cells (PMID 33251692)
- [YAP1 protein affects cellular response to toxic substance] which affects the susceptibility to toxB protein, Clostridium difficile, in Colon, Cell Line, Tumor (PMID 33251692)
- toxB protein, Clostridium difficile affects cytoskeleton organization, in HCT116 Cells (PMID 33251692)
- YAP1 protein inhibits the reaction [toxB protein, Clostridium difficile affects cytoskeleton organization], in HCT116 Cells (PMID 33251692)
- toxB protein, Clostridium difficile affects stress fiber assembly, in HCT116 Cells (PMID 33251692)
- YAP1 protein inhibits the reaction [toxB protein, Clostridium difficile affects stress fiber assembly], in HCT116 Cells (PMID 33251692)
